Candidate Homo sapiens genes, from OCR of the figure and alias matching: NLK, CER1, BAMBI, SOST, SKP1, APC, ROCK2, INVS, EP300, SMAD4, LEF1, TCF7L2, FBXW11, CYC1, SIAH1, RHOA
Candidate Mus musculus genes, from OCR of the figure and alias matching: Nlk, Apo, ti, Bambi, Sost, Skp1, Cyl, Apc, nd, pcp, Rock2, Wnt11, Invs, Ep300, Smad4, Lef1, Tcf7l2, Fbxw11, pk, Cet1, Cycl, Cyc1, di, st, Rhoa, dm

Caption: The Wnt signalling pathway uniquely identified by ce‐Subpathway. The upper figure is the Wnt signalling pathway in KEGG. Red node labels and borders near asterisk symbol belong to the subpathway (path:04310_20) identified by ce‐Subpathway. Key subpathway region is shown in red triangle. The middle table lists all the ceRNA interactions of this subpathway with the corresponding ce‐scores. The bottom region shows three pairs of ceRNA interactions in this subpathway, which are formed by competing the common miRNAs
Paper: ce‐Subpathway: Identification of ceRNA‐mediated subpathways via joint power of ceRNAs and pathway topologies. Chenchen Feng, et al. J Cell Mol Med. 2019 Feb;23(2):967-984. PMC6349186, F4
Pathway figure: Wnt signalling pathway uniquely identified by ce‐Subpathway
